dynamin 1-like protein
KEGG ortholog K17065
Symbol: DNM1L, DNM1
EC: 3.6.5.5

Pathways:
  Mitophagy - yeast (map04139)
  Peroxisome - yeast (map04149)
  Apoptosis - fly (map04214)
  Necroptosis (map04217)
  NOD-like receptor signaling pathway (map04621)
  TNF signaling pathway (map04668)

Diseases:
  Optic atrophy (H01020)
  Encephalopathy due to defective mitochondrial and peroxisomal fission (H01900)

Functional classification:
  KEGG Orthology (KO) > Brite Hierarchies > Protein families: genetic information processing > Membrane trafficking
  KEGG Orthology (KO) > Brite Hierarchies > Protein families: genetic information processing > Mitochondrial biogenesis
  KEGG Orthology (KO) > Brite Hierarchies > Protein families: signaling and cellular processes > Exosome
  Enzymes > 3. Hydrolases > 3.6  Acting on acid anhydrides > 3.6.5  Acting on GTP to facilitate cellular and subcellular movement > 3.6.5.5  dynamin GTPase
  Membrane trafficking > Endocytosis > Clathrin-mediated endocytosis > Dynamin
  Membrane trafficking > Endocytosis > Lipid raft mediated endocytosis > Caveolin-mediated endocytosis
  Membrane trafficking > Endocytosis > Lipid raft mediated endocytosis > RhoA-dependent endocytosis
  Mitochondrial biogenesis > Mitochondrial quality control factors > Mitochondrial dynamics > Fission and Fusion factors
  Mitochondrial biogenesis > Mitochondrial quality control factors > Mitochondrial dynamics > Retention of mitochondria
  Exosome > Exosomal proteins > Exosomal proteins of haemopoietic cells  (B-cell, T-cell, DC-cell, reticulocyte, and mast cell)

Genes in model organisms:
  Homo sapiens (human): DNM1L
  Mus musculus (house mouse): Dnm1l
  Drosophila melanogaster (fruit fly): Drp1
  Caenorhabditis elegans (nematode): drp-1
  Saccharomyces cerevisiae (budding yeast): DNM1
  Arabidopsis thaliana (thale cress): DRP3B, DRP3A
  Rattus norvegicus (rat): Dnm1l
  Danio rerio (zebrafish): dnm1l, si:dkey-32e23.4
  Schizosaccharomyces pombe (fission yeast): dnm1
  Oryza sativa japonica (Japanese rice): 4327743, 4335633

Cross-references:
  COG: COG0699

References:
  Bleazard W et al. The dynamin-related GTPase Dnm1 regulates mitochondrial fission in yeast. Nat Cell Biol 1:298-304 (1999) doi:10.1038/13014
  Shin HW et al. Identification and subcellular localization of a novel mammalian dynamin-related protein homologous to yeast Vps1p and Dnm1p. J Biochem 122:525-30 (1997) PMID:9348079
